bisindolylmaleimide I
Mytilus galloprovincialis, Comparative Toxicogenomics Database, MeSH C070515

Interactions in context:
- bisindolylmaleimide I inhibits the reaction [Cadmium Chloride results in increased expression of CAT mRNA] (PMID 24316436)
- bisindolylmaleimide I inhibits the reaction [Estradiol results in increased expression of CAT mRNA] (PMID 24316436)
- bisindolylmaleimide I inhibits the reaction [Cadmium Chloride results in increased expression of GSTP1 mRNA] (PMID 24316436)

Effects on cell and tissue processes:
- bisindolylmaleimide I inhibits the reaction [Cadmium Chloride results in increased cellular lipid catabolic process], in Hemocytes (PMID 24316436)
- bisindolylmaleimide I inhibits the reaction [Estradiol results in increased cellular lipid catabolic process], in Hemocytes (PMID 24316436)
- bisindolylmaleimide I inhibits the reaction [Cadmium Chloride results in increased cellular response to DNA damage stimulus], in Hemocytes (PMID 24316436)
- bisindolylmaleimide I inhibits the reaction [Estradiol results in increased cellular response to DNA damage stimulus], in Hemocytes (PMID 24316436)
- bisindolylmaleimide I inhibits the reaction [Cadmium Chloride results in increased reactive oxygen species metabolic process], in Hemocytes (PMID 24316436)
- bisindolylmaleimide I inhibits the reaction [Estradiol results in increased reactive oxygen species metabolic process], in Hemocytes (PMID 24316436)
- bisindolylmaleimide I inhibits the reaction [Cadmium Chloride results in increased superoxide anion generation], in Hemocytes (PMID 24316436)
- bisindolylmaleimide I inhibits the reaction [Estradiol results in increased superoxide anion generation], in Hemocytes (PMID 24316436)
